Curated chemical-gene interactions, Comparative Toxicogenomics Database
Organism: Danio rerio

The compound metabolite results in decreased expression of mRNA:
- adcyap1b, cacng1a, celf4, ft2, has1, igfbp3, nrcama, oaz2b, pbld2, tnni1a, usp13 (PMID 28465218)

The compound results in decreased expression of mRNA:
- adcyap1b, cacng1a, celf4, ft2, has1, igfbp3, nrcama, oaz2b, pbld2, tnni1a, usp13 (PMID 28465218)

The compound results in increased expression of mRNA:
- cnnm2a, slc12a3 (PMID 29689360)

Compound: Cefoperazone (MeSH D002438)
